Schematic diagram illustrating the origin of multiciliated cells in the lung
Transcriptional coordination in multicellular lineage differentiation during lung organogenesis: deciphering the role of epithelial cells as a microenvironmental regulatory hub. Chunyan Zhang, et al. Front Cell Dev Biol. 2026 Feb 20;14(NA). PMC12963316, F3

Schematic diagram illustrating the origin of multiciliated cells in the lung. Differentiation pathway of human bronchial tip progenitors (BTP). BTPs initially differentiate into lower airway progenitors (LAPs) and basal cells. LAPs further differentiate into multiciliated cells and neuroendocrine cells, primarily localized in the lower airways; whereas basal cells differentiate into multiciliated cells and secretory cells, predominantly situated in the upper airways and trachea. The ciliated cells derived from these two sources exhibit heterogeneity and demonstrate region-specific gene expression profiles. Created with BioRender.com
